Pathway figure: Proposed pathophysiological mechanisms that could explain the presence or absence of response to treatment in myocarditis
Paper: Differential expression of coxsackievirus and adenovirus receptor in endomyocardial tissue of patients with myocarditis. Gustavo E. García-Becerril, et al. Mol Med Rep. 2019 Sep;20(3):2189-2198. PMC6691199, F3
Text mining of the figure suggests these Homo sapiens genes: BAG3, DSP, RYR2, IL1B, PKP2
Text mining of the figure suggests these Mus musculus genes: Bag3, Dsp, Ryr2, Pkp2

Caption: Proposed pathophysiological mechanisms that could explain the presence or absence of response to treatment in myocarditis. (A) Represents the scenario proposed in patients with response to treatment; in these patients there is an up-regulation of CAR mRNA levels, which has been related to the STAT1 signaling pathway, as well as a greater inflammatory response mediated by JNK and p38MAPK with increased synthesis of interferon gamma (INF-γ), tumor necrosis factor α (TNF-α), interleukin 1β (IL-1β) and nitric oxide synthase (iNOS); thus, CAR induces signals that activate cellular effectors and cytokine responses characteristic of innate or acquired immunity independently of viral infection type. In this sense, the use of immunosuppressants or immunomodulators may be important because it blocks the inflammatory effect of the over-expression of CAR mRNA levels without affecting its cellular adhesion molecule function, which has been associated with the healing phase or regeneration of damaged myocardium. (B) Represents the scenario in patients without response to treatment; in these patients there is a lower transcription of CAR; however, the rest of the pathophysiological pathway is still unknown [modified from Ghigo et al ()].
